Left side:
- 1-octadecanoyl-2-(9Z,12Z-octadecadienoyl)-sn-glycero-3-phosphoserine [1-stearoyl-2-linoleoyl-sn-glycero-3-phospho-L-serine(1−)]: CHEBI:84466; formula C42H77NO10P, charge -1; SMILES CCCCC/C=C\C/C=C\CCCCCCCC(=O)O[C@H](COC(=O)CCCCCCCCCCCCCCCCC)COP(=O)([O-])OC[C@H]([NH3+])C(=O)[O-]
- H2O [water]: CHEBI:15377; formula H2O, charge 0; SMILES O
Right side:
- 1-octadecanoyl-sn-glycero-3-phosphoserine [1-stearoyl-sn-glycero-3-phosphoserine(1−)]: CHEBI:84467; formula C24H47NO9P, charge -1; SMILES CCCCCCCCCCCCCCCCCC(=O)OC[C@@H](O)COP(=O)([O-])OC[C@H]([NH3+])C(=O)[O-]
- (9Z,12Z)-octadecadienoate [linoleate]: CHEBI:30245; formula C18H31O2, charge -1; SMILES CCCCC/C=C\C/C=C\CCCCCCCC(=O)[O-]
- H(+) [hydron]: CHEBI:15378; formula H, charge 1; SMILES [H+]
Reaction SMILES (left to right): CCCCC/C=C\C/C=C\CCCCCCCC(=O)O[C@H](COC(=O)CCCCCCCCCCCCCCCCC)COP(=O)([O-])OC[C@H]([NH3+])C(=O)[O-].[H]O[H]>>CCCCCCCCCCCCCCCCCC(=O)OC[C@@H](O)COP(=O)([O-])OC[C@H]([NH3+])C(=O)[O-].CCCCC/C=C\C/C=C\CCCCCCCC(=O)[O-].[H+]
Status: approved, chemically balanced.

Enzymes curated in Swiss-Prot (6 proteins, 6 organisms):
- Mus musculus (Mouse): Abhd16a, Phosphatidylserine lipase ABHD16A (Q9Z1Q2; physiological direction left-to-right; experimental; PMID:25580854)
- Bos taurus (Bovine): ABHD16A, Phosphatidylserine lipase ABHD16A (Q1JPD2; by similarity)
- Homo sapiens (Human): ABHD16A, Phosphatidylserine lipase ABHD16A (O95870; by similarity)
- Macaca fascicularis (Crab-eating macaque) (Cynomolgus monkey): ABHD16A, Phosphatidylserine lipase ABHD16A (Q4R8P0; by similarity)
- Pongo abelii (Sumatran orangutan) (Pongo pygmaeus abelii): ABHD16A, Phosphatidylserine lipase ABHD16A (Q5R6S0; by similarity)
- Rattus norvegicus (Rat): Abhd16a, Phosphatidylserine lipase ABHD16A (Q6MG55; by similarity)

Literature: PMID:25580854

These participants make up RHEA:44516: 1-octadecanoyl-2-(9Z,12Z-octadecadienoyl)-sn-glycero-3-phosphoserine + H2O = 1-octadecanoyl-sn-glycero-3-phosphoserine + (9Z,12Z)-octadecadienoate + H(+)
